# References for The BLP Braun's Lipoprotein (Lpp) Family (TC 8.A.99)

Samsudin, F., A. Boags, T.J. Piggot, and S. Khalid. (2017). Braun's Lipoprotein Facilitates OmpA Interaction with the Escherichia coli Cell Wall. Biophys. J. 113: 1496-1504.